Organism: Homo sapiens

Regulation collected from pathway and interaction resources:
1. AR (Androgen receptor) regulates transcription of [this gene product] [HTRIdb; PMID 20610535]

Intercellular roles and location: extracellular, intracellular, ligand, secreted

Target: C1QTNF4
Identifier: Q9BXJ3
Protein name: Complement C1q tumor necrosis factor-related protein 4